VNN1: pathway-derived functional interactions
Reactome functional interaction network. Organism: Homo sapiens.

VNN1 is acted on by [catalysis] GPLD1.